# Potassium channel KCNN
Organism: Homo sapiens
Source: UniProt family, family

Members (4):
KCNN1, KCNN2, KCNN3, KCNN4